A biochemical reaction

## Equation
3,4-Dihydroxyphenylacetaldehyde + NADP+ + H2O <=> 3,4-Dihydroxyphenylacetate + NADPH + H+

## Compounds
H2O (C00001, H2O)
NADPH (C00005, C21H30N7O17P3)
NADP+ (C00006, C21H29N7O17P3)
H+ (C00080, H)
3,4-Dihydroxyphenylacetate (C01161, C8H8O4)
3,4-Dihydroxyphenylacetaldehyde (C04043, C8H8O3)

## Substrate-product pairs
NADPH / NADP+ (RC00001)
3,4-Dihydroxyphenylacetate / 3,4-Dihydroxyphenylacetaldehyde (RC00080)

## Pathways
Tyrosine metabolism (map00350)
Metabolic pathways (map01100)

Name of this reaction: 3,4-dihydroxyphenylacetaldehyde:NADP+ oxidoreductase
KEGG reaction R03302

## Enzymes
aldehyde dehydrogenase [NAD(P)+] (EC 1.2.1.5)

## Orthologs
aldehyde dehydrogenase (NAD(P)+) (ALDH3, K00129): human ALDH3A1, ALDH1A3, ALDH3B1, ALDH3B2

## Comment
NAD+ (see R03300)
